# N0-N1a:*-C4a:*-*
KEGG reaction class RC02810 (atom-type changes at the reaction centre, the different atoms and the matched atoms)

Substrate-product pairs
  Ammonia / Formamide

Reactions
  Formamide + H2O <=> Formate + Ammonia (R00524)

Pathways
  Cyanoamino acid metabolism (rn00460)
  Nitrogen metabolism (rn00910)
  Metabolic pathways (rn01100)
  Carbon metabolism (rn01200)

Orthologs
  formamidase [EC:3.5.1.49] (K01455)
  formamidase [EC:3.5.1.49] (K28761)
